Pathway figure: The metabolic shifts in shr fruits during ripening in comparison to WT
Paper: Nitric Oxide Overproduction in Tomato shr Mutant Shifts Metabolic Profiles and Suppresses Fruit Growth and Ripening. Reddaiah Bodanapu, et al. Front Plant Sci. 2016;7:1714. PMC5124567, F6

Caption: The metabolic shifts in shr fruits during ripening in comparison to WT. The relative changes in the metabolite levels at MG, BR, and RR stage in shr fruits were determined by calculating the shr/WT ratio at respective ripening phases. Log2-fold changes are represented by varying shades of colors in the boxes with dark red and dark green color representing a maximum increase and decrease respectively at bottom left-hand corner. The white box represents Log2 fold changes in the range of −0.5 to + 0.5. The metabolites in gray letters on pathway were not detected in GC-MS analysis. The pink colored circle on pathways denotes the enzymes reported to be modulated by NO in literature. The values are the mean ±SD (n = 3–5 fruits). The metabolites which level were higher or lower to log2FC (−0.5 or +0.5) and statistically significant (Supplementary Table ) in shr in comparison to WT were only showed on pathways.
